Therapeutic targets of the AR pathway
Targeting the androgen receptor pathway in prostate cancer. Yu Chen, et al. Curr Opin Pharmacol. ;8(4):440-448. PMC2574839, F1

Schematic of therapeutic targets of the AR pathway. 1) AR is bound to the molecular chaparonin HSP90 which prevents its degradation. HSP90 inhibitors, such as 17-AAG, cause AR degradation and decrease AR levels. 2) In men treated with GnRH agonists to shut down testicular androgen synthesis, residual serum androgens are synthesized by the adrenal glands. In additional, evidence suggests intratumoral androgen synthesis. Both can be inhibited by the non-specific p450 inhibitor ketoconazole and the 17-lyase inhibitor abiraterone. 3) Testosterone is converted to the more potent dihydrotestosterone (DHT) by 5α-reductase, which is inhibited by finasteride and dutasteride. 4) Ligands, such as DHT bind to AR and this is inhibited by antiandrogens such as bicalutamide and novel agents MDV-3100 and BMS641988. Mutation of AR as well as AR overexpression can convert endogenous steroids (e.g., progestins, estrogens, corticosteroids) and some antiandrogens into agonists. MDV-3100 was designed to suppress AR function even when AR is overexpressed. 5) Activation of receptor tyrosine kinases, in particular HER2, can lead to downstream AR activation. Two downstream kinases that directly phosphorylate AR on tyrosine are Ack1 and SRC. Other downstream pathways of receptor tyrosine kinases, including the AKT and MAP kinase pathways, are also implicated. Antibodies such as trastuzamab and pertuzumab and small molecular TKI inhibitors such as erlotinib and lapatinib target HER2. Dasatinib target SRC. 6) Proper transcription mediated by AR requires the proper chromatin state. HDAC inhibitors inhibit transcription of AR target genes by disruption of chromatin structure and inhibition of recruitment of coactivators and RNA polymerase II.

Automatic matches of the figure's words to Homo sapiens gene names (unchecked): AR, HSP90AA1, HSP90B1, TRAP1, HSP90AB1, TNK2, SRC, FGR, FYN, YES1, MMUT, HDAC1, HDAC2, HDAC3, HDAC8, APRT, MFAP1
